Characterised fungal biosynthetic genes: beticolin 1 (FunBGCs)

Organism: Cercospora sp. JNU001

Genes, in cluster order
- BTG3 (WAU16863.1; 521 aa, +): FAD-dependent monooxygenase BTG3

References: PMID 35862137